MNXR116692: reaction in the MetaNetX namespace

Reaction: 6-hydroxy-2-(6-oxo-1-oxaspiro[2.5]octa-4,7-dien-2-yl)-1-benzofuran-3-one + H2O = 2-[hydroperoxy(4-hydroxyphenyl)methyl]-6-hydroxy-1-benzofuran-3-one
Mass and charge balanced.
EC numbers: 1.11.2

The same reaction in each source database:
- MetaCyc RXN-11084: 2-[hydroperoxy(4-hydroxyphenyl)methyl]-6-hydroxy-1-benzofuran-3-one => 6-hydroxy-2-(6-oxo-1-oxaspiro[2.5]octa-4,7-dien-2-yl)-1-benzofuran-3-one + H2O
- ModelSEED rxn48201: phenoxy radical VI = H2O + H+ + phenoxy radical VII
